sdiA regulon
Escherichia coli K-12 MG1655, CoryneRegNet 7

Regulator gene: b1916, DNA-binding transcriptional dual regulator SdiA

Activated targets (3):
Operon starting at b0081
  - ftsQ (b0093), cell division protein FtsQ: site AAAAGTAGTAGCAGAAAA, experimental (RegulonDB)
Operon starting at b3517
  - gadW (b3515), DNA-binding transcriptional dual regulator GadW: experimental (RegulonDB)
- ydiV (b1707), anti-FlhDC factor RflP: site TTTTCAGGGGTCCTTTT, experimental (RegulonDB)
